PROKR2 (Homo sapiens): relations recorded in HumanCyc
The pairs below are inferred automatically from reactions and complexes. Any citations are for those, not for the pair itself.

PROKR2 catalyses a step that follows the step catalysed by AGK [PMID 9889000]; CTPS1 [PMID 9889000, 16179339]; CTPS2 [PMID 9889000, 10899599, 16179339]; DGKA [PMID 9889000]; DGKB [PMID 9889000]; DGKD [PMID 9889000]; DGKE [PMID 9889000]; DGKG [PMID 9889000]; DGKH [PMID 9889000]; DGKI [PMID 9889000]; DGKK [PMID 9889000]; DGKQ [PMID 9889000]; DGKZ [PMID 9889000]; GPLD1 [PMID 9889000]; NAPEPLD [PMID 9889000, 16527816]; NME1 [PMID 9889000, 9924799]; NME2 [PMID 9889000, 9924799]; NME2P1 [PMID 9889000]; NME3 [PMID 9889000]; NME4 [PMID 9098850, 9889000]; NME5 [PMID 9889000]; NME6 [PMID 9889000]; NME7 [PMID 9889000]; PLD1 [PMID 9889000, 20359546]; PLD2 [PMID 9889000].
PROKR2 catalyses a step that follows the step catalysed by PLD3 [PMID 9889000]; PLD4 [PMID 9889000]; PLD6 [PMID 9889000].
PROKR2 catalyses a step that precedes the step catalysed by CDIPT [PMID 8110188, 9407135, 9889000]; CRLS1 [PMID 9889000, 16457353]; PGS1 [PMID 9889000].